# 2-hydroxy-2,3-dihydrogenistein hydro-lyase (genistein-forming)
KEGG reaction R06793

[Equation]
2-Hydroxy-2,3-dihydrogenistein <=> Genistein + H2O

[Compounds]
  H2O (C00001, H2O)
  Genistein (C06563, C15H10O5)
  2-Hydroxy-2,3-dihydrogenistein (C12631, C15H12O6)

[Substrate-product pairs]
  Genistein / 2-Hydroxy-2,3-dihydrogenistein (RC01632)

[Pathways]
  Isoflavonoid biosynthesis (map00943)
  Metabolic pathways (map01100)
  Biosynthesis of secondary metabolites (map01110)

[Modules]
  Isoflavone biosynthesis, liquiritigenin/naringenin => daidzein/genistein (M00941)

[Enzymes]
  2-hydroxyisoflavanone dehydratase (EC 4.2.1.105)

[Orthologs]
  2-hydroxyisoflavanone dehydratase (HIDH, K13258)

[Comment]
  2-hydroxyisoflavanone dehydratase

[Cross-references]
  RHEA: 36806
